Succinate dehydrogenase, inhibited leads to Succinate Accumulation
Key event relationship 3302, AOP-Wiki
Upstream event: Succinate dehydrogenase, inhibited
Downstream event: Succinate Accumulation

Part of:
- Succinate dehydrogenase inactivation leads to cancer by promoting EMT (AOP 474)
- Succinate dehydrogenase inactivation leads to cancer through hypoxic-like mechanisms (AOP 546)